Possible Homo sapiens genes, matched automatically to the figure's text: TLR4, MYD88, SNAP23, RAB34

Caption: Models for antigen cross-presentation mechanisms induced by adjuvants in DCs. TLR-based adjuvants: In the presence of TLR triggering, antigen is taken up by the DCs and delivered to phago/lysosomes (1). The MHCI molecules and TLR4 within the endosomal recycling compartment are shuttled into the phago/lysosome (2a) following TLR4 signaling induced phosphorylation of SNAP23 (). TLR4 signaling further induces perinuclear clustering (3) of lysosomes in a Rab34-dependent manner (), resulting in delayed (dashed line) phago-lysosomal fusion (2b). The latter slows down antigen degradation and thereby increases cross-presentation. Saponin-based adjuvants: Saponins, alone or in phospholipid and cholesterol particles, in combination with antigens are phagocytosed (A). The saponins induce lipid bodies (B) and increase cytosolic translocation of the antigen (C) and subsequent proteasome-dependent cross-presentation (D) (, ) via the cytosolic pathway. Lipid bodies play an unknown but crucial role in this process (B) (). Aluminum-based nanoparticles: An aluminum-based nanoparticle loaded with antigen and the TLR9 ligand CpG is taken up via endocytosis, which is largely mediated through the scavenger receptor A (I) (). After lysosomal fusion with the endosome, nanoparticle-mediated rupture of the vesicular membrane gains antigens access to the cytosol (II) and after proteasomal degradation (III) are cross-presented via the cytosolic pathway.
Paper: Adjuvants Enhancing Cross-Presentation by Dendritic Cells: The Key to More Effective Vaccines?. Nataschja I. Ho, et al. Front Immunol. 2018;9:2874. PMC6300500, F1
Pathway figure: Models for antigen cross-presentation mechanisms induced by adjuvants in DCs
